MNXR135186: reaction in the MetaNetX namespace

Reaction: Cyanohydrin (MNXM728224) = R-CN (MNXM728774)
Not balanced or not checked.
Compounds:
- Cyanohydrin (MNXM728224; seedM:cpd12754), C2HNO*2, charge 0, SMILES [*]C([*])(O)C#N
- R-CN (MNXM728774; seedM:cpd00542), CN*, charge 0, SMILES [*]C#N

The same reaction in each source database:
- ModelSEED rxn06259: R-CN = Cyanohydrin
